Left side:
- octadecanoate: CHEBI:25629; formula C18H35O2, charge -1; SMILES CCCCCCCCCCCCCCCCCC(=O)[O-]
- O2 [dioxygen]: CHEBI:15379; formula O2, charge 0; SMILES O=O
- 2 x Fe(II)-[cytochrome b5]: GENERIC:10438; reactive part Fe(2+) (CHEBI:29033)
- 2 x H(+) [hydron]: CHEBI:15378; formula H, charge 1; SMILES [H+]
Right side:
- (R)-2-hydroxyoctadecanoate: CHEBI:57562; formula C18H35O3, charge -1; SMILES CCCCCCCCCCCCCCCC[C@@H](O)C(=O)[O-]
- H2O [water]: CHEBI:15377; formula H2O, charge 0; SMILES O
- 2 x Fe(III)-[cytochrome b5]: GENERIC:10439; reactive part Fe(3+) (CHEBI:29034)
Reaction SMILES (left to right): CCCCCCCCCCCCCCCCCC(=O)[O-].[Fe+2].[Fe+2].O=O.[H+].[H+]>>CCCCCCCCCCCCCCCC[C@@H](O)C(=O)[O-].[Fe+3].[Fe+3].[H]O[H]
Status: approved, chemically balanced.

Enzymes curated in Swiss-Prot (4 proteins, 4 organisms):
- Homo sapiens (Human): FA2H, Fatty acid 2-hydroxylase (Q7L5A8; physiological direction left-to-right; experimental; PMID:15337768)
- Macaca fascicularis (Crab-eating macaque) (Cynomolgus monkey): FA2H, Fatty acid 2-hydroxylase (Q4R4P4; physiological direction left-to-right; by similarity)
- Mus musculus (Mouse): Fa2h, Fatty acid 2-hydroxylase (Q5MPP0; physiological direction left-to-right; by similarity)
- Rattus norvegicus (Rat): Fa2h, Fatty acid 2-hydroxylase (Q2LAM0; physiological direction left-to-right; by similarity)

Literature: PMID:15337768

These participants make up RHEA:39815: octadecanoate + 2 Fe(II)-[cytochrome b5] + O2 + 2 H(+) = (R)-2-hydroxyoctadecanoate + 2 Fe(III)-[cytochrome b5] + H2O
Specific form of: a 1,2-saturated fatty acid + 2 Fe(II)-[cytochrome b5] + O2 + 2 H(+) = a 2-hydroxy fatty acid + 2 Fe(III)-[cytochrome b5] + H2O (RHEA:39983)
